LRRC7 (leucine rich repeat containing 7)
Signalling relations curated in SPIKE. Organism: Homo sapiens.

- Interacts with: CNKSR2 (Y2H) [PMID 12390249]; TOR1A (Y2H) [PMID 15767459, 17145710]; ACTN4 (IP) [PMID 16713569]; ZNRD2 (Y2H) [PMID 17145710, 17353931]